Citrate cycle (TCA cycle)
Source: KEGG, through Pathway Commons. Organism: Saccharomyces cerevisiae.
Linked maps: Alanine, aspartate and glutamate metabolism; Arginine and proline metabolism; Ascorbate and aldarate metabolism; D-Glutamine and D-glutamate metabolism; Fatty acid biosynthesis; Fatty acid degradation; Fatty acid elongation; Glycolysis / Gluconeogenesis; Glyoxylate and dicarboxylate metabolism; Lysine degradation; Tyrosine metabolism; Valine, leucine and isoleucine degradation
Genes (3): IDH2, MDH1, PCK1
Small molecules (28): (S)-malic acid; 1,4-benzoquinone; 2-(1-hydroxyethyl)thiamine diphosphate; 2-oxoglutaric acid; 3-carboxy-1-hydroxypropylthiamine diphosphate; ADP; ATP; Enzyme N6-(dihydrolipoyl)lysine; Enzyme N6-(lipoyl)lysine; IDP; ITP; [Dihydrolipoyllysine-residue acetyltransferase] S-acetyldihydrolipoyllysine; [Dihydrolipoyllysine-residue succinyltransferase] S-succinyldihydrolipoyllysine; acetyl-CoA; carbon dioxide; coenzyme A; fumaric acid; hydrogencarbonate; hydroquinone; isocitric acid; oxaloacetic acid; oxalosuccinic acid; phosphoenolpyruvic acid; phosphoric acid; pyruvic acid; succinic acid; succinyl-CoA; thiamine(1+) diphosphate
The pairs below are inferred automatically from reactions and complexes. Any citations are for those, not for the pair itself.

Binary relations derived from the pathway's reactions:
MDH1 catalyses a step that precedes the step catalysed by PCK1.
PCK1 catalyses a step that precedes the step catalysed by MDH1.
oxaloacetic acid is consumed under control of MDH1, PCK1.
(S)-malic acid is consumed under control of MDH1 [PMID 9792106, 16740313].
Each of isocitric acid, 2-oxoglutaric acid is consumed under control of IDH2.
phosphoenolpyruvic acid is consumed under control of PCK1.
3-carboxy-1-hydroxypropylthiamine diphosphate is used to produce [Dihydrolipoyllysine-residue succinyltransferase] S-succinyldihydrolipoyllysine, thiamine(1+) diphosphate.
coenzyme A is used to produce acetyl-CoA [PMID 1371749, 1679347, 2188967, 3709573, 8656081, 10679936 and 14 more]; succinyl-CoA [PMID 2188967, 9727038, 11752427, 15946682]; Enzyme N6-(dihydrolipoyl)lysine, IDP.
acetyl-CoA is used to produce coenzyme A [PMID 1339386, 2351134, 3709573, 4721607, 7911016, 7913309 and 46 more]; [Dihydrolipoyllysine-residue acetyltransferase] S-acetyldihydrolipoyllysine.
succinyl-CoA is used to produce coenzyme A [PMID 1939222, 9765290, 9765291, 10727444, 13181903, 15234968 and 3 more]; ATP [PMID 9765290, 9765291, 10727444, 13181903, 15234968, 15877282]; succinic acid [PMID 9765290, 9765291, 10727444, 13181903, 15234968, 15877282 and 1 more]; ITP, [Dihydrolipoyllysine-residue succinyltransferase] S-succinyldihydrolipoyllysine.
succinic acid is used to produce IDP, fumaric acid, hydroquinone, succinyl-CoA.
ITP is used to produce succinyl-CoA; IDP [PMID 8995405, 9364474, 10510450, 11929769, 12694193, 12888562].
1,4-benzoquinone is used to produce fumaric acid, hydroquinone.
hydrogencarbonate is used to produce oxaloacetic acid.
Each of hydroquinone, fumaric acid is used to produce 1,4-benzoquinone, succinic acid.
IDP is used to produce ITP, coenzyme A, succinic acid.
oxaloacetic acid is used to produce ATP, hydrogencarbonate, phosphoenolpyruvic acid; (S)-malic acid [PMID 9792106, 16740313]; pyruvic acid [PMID 15551868, 21878618, 25575590, 28286170].
(S)-malic acid is used to produce oxaloacetic acid [PMID 9792106, 16740313].
isocitric acid is used to produce 2-oxoglutaric acid, oxalosuccinic acid.
2-oxoglutaric acid is used to produce 3-carboxy-1-hydroxypropylthiamine diphosphate, isocitric acid.
pyruvic acid is used to produce oxaloacetic acid [PMID 10229653, 12437512]; 2-(1-hydroxyethyl)thiamine diphosphate.
phosphoenolpyruvic acid is used to produce ATP, oxaloacetic acid.
oxalosuccinic acid is used to produce isocitric acid.
Enzyme N6-(lipoyl)lysine is used to produce [Dihydrolipoyllysine-residue acetyltransferase] S-acetyldihydrolipoyllysine, [Dihydrolipoyllysine-residue succinyltransferase] S-succinyldihydrolipoyllysine, thiamine(1+) diphosphate.
Enzyme N6-(dihydrolipoyl)lysine is used to produce Enzyme N6-(lipoyl)lysine, [Dihydrolipoyllysine-residue acetyltransferase] S-acetyldihydrolipoyllysine, [Dihydrolipoyllysine-residue succinyltransferase] S-succinyldihydrolipoyllysine, coenzyme A.
[Dihydrolipoyllysine-residue succinyltransferase] S-succinyldihydrolipoyllysine is used to produce Enzyme N6-(dihydrolipoyl)lysine, succinyl-CoA.
[Dihydrolipoyllysine-residue acetyltransferase] S-acetyldihydrolipoyllysine is used to produce Enzyme N6-(dihydrolipoyl)lysine, acetyl-CoA.
thiamine(1+) diphosphate is used to produce 2-(1-hydroxyethyl)thiamine diphosphate, 3-carboxy-1-hydroxypropylthiamine diphosphate.
2-(1-hydroxyethyl)thiamine diphosphate is used to produce [Dihydrolipoyllysine-residue acetyltransferase] S-acetyldihydrolipoyllysine, pyruvic acid, thiamine(1+) diphosphate.
IDH2 controls production of isocitric acid; 2-oxoglutaric acid [PMID 14555658, 16737955, 17432878, 20435888].
MDH1 controls production of oxaloacetic acid [PMID 9792106, 16740313]; (S)-malic acid.
PCK1 controls production of oxaloacetic acid, phosphoenolpyruvic acid.
3-carboxy-1-hydroxypropylthiamine diphosphate reacts with Enzyme N6-(lipoyl)lysine.
coenzyme A reacts with ITP, [Dihydrolipoyllysine-residue acetyltransferase] S-acetyldihydrolipoyllysine, [Dihydrolipoyllysine-residue succinyltransferase] S-succinyldihydrolipoyllysine, succinic acid.
acetyl-CoA reacts with Enzyme N6-(dihydrolipoyl)lysine.
succinyl-CoA reacts with ADP [PMID 9765290, 9765291, 10727444, 13181903, 15234968, 15877282]; Enzyme N6-(dihydrolipoyl)lysine, IDP, phosphoric acid.
succinic acid reacts with 1,4-benzoquinone, ITP.
carbon dioxide reacts with 2-(1-hydroxyethyl)thiamine diphosphate, 2-oxoglutaric acid, phosphoenolpyruvic acid.
ADP reacts with oxaloacetic acid, phosphoenolpyruvic acid.
hydrogencarbonate reacts with pyruvic acid.
hydroquinone reacts with fumaric acid.
IDP reacts with phosphoric acid.
phosphoric acid reacts with oxaloacetic acid.
Each of 2-oxoglutaric acid, pyruvic acid reacts with thiamine(1+) diphosphate.
Enzyme N6-(lipoyl)lysine reacts with 2-(1-hydroxyethyl)thiamine diphosphate.